bifunctional 5,10-methylene-tetrahydrofolate dehydrogenase (Bifunctional protein FolD, folD, UniProt A6V726)

Organism: Pseudomonas paraeruginosa PA7
EC: 1.5.1.5; 3.5.4.9

Reactions catalysed:
 5,10-Methenyltetrahydrofolic acid  + NADPH => 5,10-Methylene-THF + NADP
10-Formyltetrahydrofolate + Hydrogen Ion <=> 5,10-Methenyltetrahydrofolic acid + Water

Function:
Catalyzes the oxidation of 5,10-methylenetetrahydrofolate to 5,10-methenyltetrahydrofolate and then the hydrolysis of 5,10-methenyltetrahydrofolate to 10-formyltetrahydrofolate.